Left side:
- agmatine [agmatinium(2+)]: CHEBI:58145; formula C5H16N4, charge 2; SMILES NC(=[NH2+])NCCCC[NH3+]
- O2 [dioxygen]: CHEBI:15379; formula O2, charge 0; SMILES O=O
- H2O [water]: CHEBI:15377; formula H2O, charge 0; SMILES O
Right side:
- 4-guanidinobutanal [4-guanidiniumylbutanal]: CHEBI:57854; formula C5H12N3O, charge 1; SMILES NC(=[NH2+])NCCCC=O
- H2O2 [hydrogen peroxide]: CHEBI:16240; formula H2O2, charge 0; SMILES OO
- NH4(+) [ammonium]: CHEBI:28938; formula H4N, charge 1; SMILES [NH4+]
Reaction SMILES (left to right): NC(=[NH2+])NCCCC[NH3+].O=O.[H]O[H]>>[H]C(=O)CCCNC(N)=[NH2+].[H]OO[H].[H][N+]([H])([H])[H]
Status: approved, chemically balanced.

Literature: PMID:26048930

These participants make up RHEA:69144: agmatine + O2 + H2O = 4-guanidinobutanal + H2O2 + NH4(+)
Gene Ontology function: GO:0008131 primary methylamine oxidase activity
Specific form of: a primary methyl amine + O2 + H2O = an aldehyde + H2O2 + NH4(+) (RHEA:16153)
